Automatic matches of the figure's words to Homo sapiens gene names (unchecked): MAPK3, BRAF, ELK1, EGR1, RAF1, MAP2K2, MAPK1, SLC2A1, MAP2K1, ARAF

Caption: Model of the EGR-1/GGPPS/Erk1/2 pathway in the promotion of the inflammatory response during cigarette smoke exposure. Cigarette smoke extract (CSE) exposure leads to early growth response 1 (EGR-1) elevation by activating the Erk1/2 MAPK pathway. The up-regulated EGR-1 can activate transcription of its target gene geranylgeranyl diphosphate synthase (GGPPS), which is responsible for the reactivation of the Erk1/2 MAPK pathway. This positive feedback pathway can constantly activate Erk1/2, which is crucial for the inflammatory response.
Paper: Cigarette Smoke–Induced Pulmonary Inflammatory Responses Are Mediated by EGR-1/GGPPS/MAPK Signaling. Ning Shen, et al. Am J Pathol. 2011 Jan;178(1):110-118. PMC3069843, F6
Pathway figure: The EGR-1/GGPPS/Erk1/2 pathway in the promotion of the inflammatory response during cigarette smoke exposure
